ETV6: pathway-derived functional interactions
Reactome functional interaction network. Organism: Homo sapiens.

ETV6 acts on [catalysis] HRAS, KRAS, NRAS.
ETV6 is acted on by [expression control] STAT3.
ETV6 is functionally linked, without direction, to [same complex, shared input] GAB2, GRB2, PIK3CA, PIK3R1, SOS1.
ETV6 is functionally linked, without direction, to [same complex] STAT5A, STAT5B.